Text mining of the figure suggests these Homo sapiens genes: LYST

Caption: Flavonol synthase (FLS) is not required for pigment production, but is necessary for the synthesis of the three flavonols: kaempferol, quercetin and myricetin. Anthocyanidins (pelargonidin, cyanidin, and delphinidin) are modified by the addition of sugars and other moieties to form anthocyanins in a species-specific manner. Pink-flowered gentians accumulate gentiocyanin anthocyanin in their petals, and blue-flowered gentians accumulate mainly gentiodelphin anthocyanin, whereas orange-flowered gentian accumulates exclusively pelargonidin glycosides in the petals. Abbreviations: ANS, anthocyanidin synthase; CHI, chalcone isomerase; CHS, chalcone synthase; DFR, dihydroflavonol 4-reductase; F3H, flavanone 3-hydroxylase; F3'H, flavonoid 3'-hydroxlase; F3'5'H, flavonoid 3',5'-hydroxlase; FLS, flavonol synthase; FSII, flavone synthase.
Paper: Red Anthocyanins and Yellow Carotenoids Form the Color of Orange-Flower Gentian (Gentiana lutea L. var. aurantiaca). Judit Berman, et al. PLoS One. 2016;11(9):e0162410. PMC5010251, Fig 4
Pathway figure: Red Anthocyanins and Yellow Carotenoids Form the Color of Orange-Flower Gentian (Gentiana lutea L. var. aurantiaca)
